dnajb6a (ZFIN:ZDB-GENE-040718-45)
GO-CAM causal activity model. Organism: Danio rerio.

Annotated activities:
- dnajb6a acts causally upstream of or within locomotory behavior [PMID 25866181]
- dnajb6a acts causally upstream of or within skeletal muscle tissue development [PMID 25866181]
Other statements:
- dnajb6a has no recorded location [GO_REF:0000015]